Ortholog: polyamine oxidase
KEGG ortholog K17839
Symbol: PAO4, PAO3, PAO2
EC: 1.5.3.17, 1.5.3.-

Reactions catalysed:
* Spermine + Oxygen + H2O <=> Spermidine + 3-Aminopropanal + Hydrogen peroxide (R09076)
* Spermidine + Oxygen + H2O <=> Putrescine + 3-Aminopropanal + Hydrogen peroxide (R09077)

Pathways:
* Arginine and proline metabolism (map00330)
* beta-Alanine metabolism (map00410)
* Pantothenate and CoA biosynthesis (map00770)
* Metabolic pathways (map01100)

Functional classification:
* Enzymes > 1. Oxidoreductases > 1.5  Acting on the CH-NH group of donors > 1.5.3  With oxygen as acceptor > 1.5.3.17  non-specific polyamine oxidase

Genes in model organisms:
* Arabidopsis thaliana (thale cress): PAO4, PAO2, PAO3
* Oryza sativa japonica (Japanese rice): 4337046, 4337359, 4337360

References:
* Moschou PN et al. Bridging the gap between plant and mammalian polyamine catabolism: a novel peroxisomal polyamine oxidase responsible for a full back-conversion pathway in Arabidopsis. Plant Physiol 147:1845-57 (2008) PMID:18583528 [PAO3/1.5.3.17]
